clip1a (ZFIN:ZDB-GENE-060526-282)
Organism: Danio rerio
Type: Gene Ontology causal activity model

Annotated activities:
- clip1a acts causally upstream of or within positive regulation of microtubule polymerization [PMID 23955365]